# Triosephosphate isomerase (gene TPIA, UniProt Q8L1Z5, HMDBP13295); also called TIM, TPI, Triose-phosphate isomerase

Organism: Bartonella henselae str. Houston-1
EC: 5.3.1.1
Specific function: Involved in the gluconeogenesis. Catalyzes stereospecifically the conversion of dihydroxyacetone phosphate (DHAP) to D-glyceraldehyde-3-phosphate (G3P).
Domains: TIM (PF00121)

## Reactions
Glyceraldehyde 3-phosphate = Dihydroxyacetone phosphate (experimental data; R01015)

## Pathways
Biosynthesis of amino acids (map01230); Biosynthesis of secondary metabolites (map01110); Carbon metabolism (map01200); Fructose and mannose metabolism (map00051); gluconeogenesis; glycolysis; Glycolysis / Gluconeogenesis (map00010); Inositol phosphate metabolism (map00562); Microbial metabolism in diverse environments (map01120)

## Gene Ontology
Biological process: gluconeogenesis; glycolysis
Cellular component: cytoplasm
Molecular function: triose-phosphate isomerase activity

## References
PMID 15210978, PMID 11983902